Pathway: L-isoleucine biosynthesis
Organism: Streptococcus pneumoniae (strain Hungary19A-6)

Class: Amino-acid biosynthesis

Sub-pathway: L-isoleucine from 2-oxobutanoate
Step 2 of 4: Ketol-acid reductoisomerase (NADP(+)), gene ilvC (SPH_0553), UniProt B1I9N6, EC 1.1.1.86
  (2R)-2,3-dihydroxy-3-methylbutanoate + NADP(+) = (2S)-2-acetolactate + NADPH + H(+) [RHEA:22068]
  (2R,3R)-2,3-dihydroxy-3-methylpentanoate + NADP(+) = (S)-2-ethyl-2-hydroxy-3-oxobutanoate + NADPH + H(+) [RHEA:13493]
  Cofactors: Mg(2+)
  Evidence for the pathway: by sequence model
Step 3 of 4: Dihydroxy-acid dehydratase, gene ilvD (SPH_2318), UniProt B1I9U2, EC 4.2.1.9
  (2R)-2,3-dihydroxy-3-methylbutanoate => 3-methyl-2-oxobutanoate + H2O [RHEA:24809]
  (2R,3R)-2,3-dihydroxy-3-methylpentanoate => (S)-3-methyl-2-oxopentanoate + H2O [RHEA:27694]
  Cofactors: [2Fe-2S] cluster, Mg(2+)
  Function: Functions in the biosynthesis of branched-chain amino acids. Catalyzes the dehydration of (2R,3R)-2,3-dihydroxy-3-methylpentanoate (2,3-dihydroxy-3-methylvalerate) into 2-oxo-3-methylpentanoate (2-oxo-3-methylvalerate) and of (2R)-2,3-dihydroxy-3-methylbutanoate (2,3-dihydroxyisovalerate) into 2-oxo-3-methylbutanoate (2-oxoisovalerate), the penultimate precursor to L-isoleucine and L-valine, respectively.
  Evidence for the pathway: by sequence model
